EC 7.6.2.2: ABC-type xenobiotic transporter (BRENDA) (part 12 of 19)

KM (continued):
- 0.0546 mM for ATP (pH 6.8, 37°C, presence of prazosin); Homo sapiens [Feng 2008]
- 0.056 mM for ATP (pH 6.8, 37°C, presence of nortryptiline); Homo sapiens [Feng 2008]
- 0.064 mM for ATP (pH 7.4, 37°C, presence of tetramethylrosamine); Mus musculus [Tombline 2006b]
- 0.07 mM for ATP (pH 7.4, 37°C, presence of 3,6-bis(dimethylamino)-9-phenyl-thioxanthylium bromide); Mus musculus [Tombline 2006b]
- 0.074 mM for 3,6-bis(dimethylamino)-9-phenyl-selenoxanthylium bromide (pH 7.4, 37°C); Mus musculus [Tombline 2008]
- 0.074 mM for ATP (pH 7.4, 37°C, presence of 3,6-bis(dimethylamino)-9-phenyl-selenoxanthylium bromide); Mus musculus [Tombline 2006b]
- 0.076 mM for digoxin (pH 7.5, 37°C, presence of 20% cholesterol); Homo sapiens [Kimura 2007]
- 0.0774 mM for ATP (pH 6.8, 37°C, presence of cyclobenzaprine); Homo sapiens [Feng 2008]
- 0.078 mM for N-methyl-N-(9-phenyl-2,3,6,7-tetrahydro-1H,5H,12H-pyrido[3,2,1-ij]thiochromeno[2,3-f]quinolin-12-ylidene)methanaminium hexafluorophosphate (pH 7.4, 37°C); Mus musculus [Tombline 2008]
- 0.1 mM for ATP (pH 6.8, 37°C, presence of hydroxyzine); Homo sapiens [Feng 2008]
- 0.101 mM for digoxin/in (pH 7.4, 37°C, chymotrypsin-cleaved enzyme); Homo sapiens [Sato 2009]
- 0.11 mM for 8-azido-ATP (pH 7.5, 37°C); Cricetulus griseus [Siarheyeva 2010]
- 0.111 mM for GSSG/in; Rattus norvegicus [Keppler 1997]
- 0.118 mM for ATP (pH 6.8, 37°C, presence of buspirone); Homo sapiens [Feng 2008]
- 0.119 mM for digoxin/in (pH 7.4, 37°C, trypsin-cleaved enzyme); Homo sapiens [Sato 2009]
- 0.12 mM for digoxin (pH 7.5, 37°C, presence of 5% cholesterol); Homo sapiens [Kimura 2007]
- 0.13 mM for folic acid/in (mutant W995Y, pH 7.5, 37°C); Homo sapiens [Wittgen 2012]
- 0.141 mM for ATP (pH 6.8, 37°C, presence of diazepam); Homo sapiens [Feng 2008]
- 0.1455 mM for vinblastine/in (25°C, pH 7.5, vinblastine efflux by MDR1-expressing oocytes); Homo sapiens [Jutabha 2010]
- 0.15 mM for folic acid/in (mutant W995F, pH 7.5, 37°C); Homo sapiens [Wittgen 2012]
- 0.16 mM for folic acid/in (mutant F368W, pH 7.5, 37°C); Homo sapiens [Wittgen 2012]
- 0.17 mM for estradiol 17-beta-D-glucuronide/in (wild-type, pH 7.5, 37°C); Homo sapiens [Wittgen 2012]
- 0.172 mM for ATP (pH 6.8, 37°C, presence of trazodone); Homo sapiens [Feng 2008]
- 0.177 mM for ATP (pH 6.8, 37°C, presence of 9-hydroxyrisperidone); Homo sapiens [Feng 2008]
- 0.18 mM for ATP (pH 6.8, 37°C, presence of fluvoxamine); Homo sapiens [Feng 2008]
- 0.18 mM for ATP (pH 6.8, 37°C, presence of propoxyphene); Homo sapiens [Feng 2008]
- 0.181 mM for digoxin (pH 7.5, 37°C); Homo sapiens [Kimura 2007]
- 0.187 mM for digoxin/in (pH 7.4, 37°C, native enzyme); Homo sapiens [Sato 2009]
- 0.198 mM for ATP (pH 6.8, 37°C, presence of zolpidem); Homo sapiens [Feng 2008]
- 0.2 mM for ATP; Homo sapiens [Mao 2000]
- 0.2 mM for ATP (pH 8.0, 37°C, wild-type); Mus musculus [Carrier 2007]
- 0.21 mM for ATP (wild-type enzyme); Mus musculus [Tombline 2006a]
- 0.22 mM for ATP (Cys-free mutant enzyme); Mus musculus [Tombline 2006a]
- 0.226 mM for ATP (mutant S1034C/D1246Y, pH 7.5, 37°C); Plasmodium falciparum [Lekostaj 2008]
- 0.231 mM for ATP (pH 7.4, 37°C, presence of rhodamine 123); Mus musculus [Tombline 2006b]
- 0.231 mM for leukotriene C4/in (pH 7.0, 37°C); Drosophila melanogaster [Szeri 2009]
- 0.24 mM for methotrexate/in (mutant F368W, pH 7.5, 37°C); Homo sapiens [Wittgen 2012]
- 0.248 mM for glycocholate/in; Homo sapiens [Zeng 2000]
- 0.25 mM for methotrexate/in (wild-type, pH 7.5, 37°C); Homo sapiens [Wittgen 2012]
- 0.26 mM for folic acid/in (mutant F368Y, pH 7.5, 37°C); Homo sapiens [Wittgen 2012]
- 0.278 mM for colchicine/in (pH 7.4, 37°C, trypsin-cleaved enzyme); Homo sapiens [Sato 2009]
- 0.28 mM for colchicine/in (pH 7.4, 37°C, chymotrypsin-cleaved enzyme); Homo sapiens [Sato 2009]
- 0.284 mM for ATP (mutant enzyme Q475A, in the absence of nicardipine, at 37°C, pH not specified in the publication); Homo sapiens [Zolnerciks 2014]
- 0.291 mM for ATP (pH 6.8, 37°C, presence of prednisone); Homo sapiens [Feng 2008]
- 0.3 mM for methotrexate/in (mutant F368Y, pH 7.5, 37°C); Homo sapiens [Wittgen 2012]
- 0.3 mM for N-ethylmaleimide S-glutathione/in (pH 7, 37°C, MRP1); Homo sapiens [Bodo 2003]
- 0.327 mM for ATP (wild type enzyme, in the absence of nicardipine, at 37°C, pH not specified in the publication); Homo sapiens [Zolnerciks 2014]
- 0.344 mM for beta-estradiol 17-beta-D-glucuronide/in (pH 7.0, 37°C); Drosophila melanogaster [Szeri 2009]
- 0.35 mM for methotrexate/in (mutant W995F, pH 7.5, 37°C); Homo sapiens [Wittgen 2012]
- 0.36 mM for cyclic guanosine monophosphate/in (mutant W995F, pH 7.5, 37°C); Homo sapiens [Wittgen 2012]
- 0.369 mM for ATP (mutant N1042D, pH 7.5, 37°C); Plasmodium falciparum [Lekostaj 2008]
- 0.39 mM for methotrexate/in (mutant W995Y, pH 7.5, 37°C); Homo sapiens [Wittgen 2012]
- 0.394 mM for dexamethasone (pH 7.5, 37°C, presence of 20% cholesterol); Homo sapiens [Kimura 2007]
- 0.4 mM for ATP (pH 7.0, 37°C); Poeciliopsis lucida [Zaja 2011]
- 0.4 mM for ATP (pH 8.0, 37°C, wild-type, presence of valinomycin); Mus musculus [Carrier 2007]
- 0.4 mM for ATP (pH and temperature not specified in the publication); Bos taurus [Johnson 2017]
- 0.441 mM for ATP (pH 6.8, 37°C, presence of citalopram); Homo sapiens [Feng 2008]
- 0.48 mM for ATP; Cricetulus griseus [Lu 2001]
- 0.48 mM for cyclic guanosine monophosphate/in (mutant F368Y, pH 7.5, 37°C); Homo sapiens [Wittgen 2012]
- 0.5 mM for ATP (22°C, pH 7.4, activation by ethylparaoxon (0.03 mM) or fenvalerate (0.03 mM)); Helicoverpa armigera [Aurade 2010]
- 0.5 mM for ATP (pH 8.0, 37°C, wild-type, presence of FK506); Mus musculus [Carrier 2007]
- 0.5 mM for ATP (pH 8.0, 37°C, wild-type, presence of verapamil); Mus musculus [Carrier 2007]
- 0.527 mM for dexamethasone (pH 7.5, 37°C, presence of 5% cholesterol); Homo sapiens [Kimura 2007]
- 0.53 mM for ATP (pH 7.5, 37°C); Cricetulus griseus [Siarheyeva 2010]
- 0.573 mM for ATP (mutant enzyme Q1118A, in the absence of nicardipine, at 37°C, pH not specified in the publication); Homo sapiens [Zolnerciks 2014]
- 0.59 mM for ATP (pH 7.4, 37°C, native enzyme); Homo sapiens [Sato 2009]
- 0.63 mM for cyclic guanosine monophosphate/in (wild-type, pH 7.5, 37°C); Homo sapiens [Wittgen 2012]
- 0.72 mM for colchicine/in (pH 7.4, 37°C, native enzyme); Homo sapiens [Sato 2009]
- 0.746 mM for ATP (wild type enzyme, in the presence of 0.05 mM nicardipine, at 37°C, pH not specified in the publication); Homo sapiens [Zolnerciks 2014]
- 0.776 mM for methotrexate/in; Homo sapiens [Zeng 2000]
- 0.8 mM for ATP (pH 7.4, 37°C, MgATP); Homo sapiens [Omote 2002]
- 0.826 mM for dexamethasone (pH 7.5, 37°C); Homo sapiens [Kimura 2007]
- 0.879 mM for ATP (mutant D1246Y, pH 7.5, 37°C); Plasmodium falciparum [Lekostaj 2008]
- 0.89 mM for ATP (pH 7.4, 37°C, trypsin-cleaved enzyme); Homo sapiens [Sato 2009]
- 1.2 mM for ATP (22°C, pH 7.4, no activation); Helicoverpa armigera [Aurade 2010]
- 1.3 mM for epsilon-ATP (pH 7.5, 37°C); Cricetulus griseus [Siarheyeva 2010]
- 1.5 mM for ATP (pH 8.0, 37°C, mutant Y1040W); Mus musculus [Carrier 2007]
- 1.58 mM for ATP (pH 7.5, 30°C, recombinant mutant I675A); Candida albicans [Puri 2009]
- 1.8 mM for cyclic guanosine monophosphate/in (mutant W995Y, pH 7.5, 37°C); Homo sapiens [Wittgen 2012]
- 1.82 mM for ATP (mutant S1034C/N1042D, pH 7.5, 37°C); Plasmodium falciparum [Lekostaj 2008]
- 2 mM for cyclic guanosine monophosphate/in (mutant F368W, pH 7.5, 37°C); Homo sapiens [Wittgen 2012]
- 2.14 mM for ATP (wild-type, pH 7.5, 37°C); Plasmodium falciparum [Lekostaj 2008]
- 2.34 mM for ATP (mutant enzyme Q1118A, in the presence of 0.05 mM nicardipine, at 37°C, pH not specified in the publication); Homo sapiens [Zolnerciks 2014]
- 2.37 mM for ATP (mutant enzyme Q475A, in the presence of 0.05 mM nicardipine, at 37°C, pH not specified in the publication); Homo sapiens [Zolnerciks 2014]
- 2.6 mM for ATP (pH 8.0, 37°C, mutant Y1040W, presence of verapamil); Mus musculus [Carrier 2007]
- 2.64 mM for GTP (at pH 7.4 and 37°C); Streptococcus pneumoniae [Orelle 2018]
- 2.68 mM for ATP (pH 7.5, 30°C, recombinant mutant M667A); Candida albicans [Puri 2009]
- 2.7 mM for ATP (pH 7.5, 30°C, recombinant mutant P678A); Candida albicans [Puri 2009]
- 2.78 mM for ATP (mutant N1042D/D1246Y, pH 7.5, 37°C); Plasmodium falciparum [Lekostaj 2008]
- 2.83 mM for ATP (at pH 7.4 and 37°C); Streptococcus pneumoniae [Orelle 2018]
- 3 mM for ATP (pH 8.0, 37°C, mutant Y1040W, presence of valinomycin); Mus musculus [Carrier 2007]
- 3.5 mM for ATP (pH 8.0, 37°C, mutant Y397W, presence of verapamil); Mus musculus [Carrier 2007]
- 3.62 mM for ATP (pH 7.5, 30°C, recombinant mutant L663A); Candida albicans [Puri 2009]
- 3.62 mM for ATP (pH 7.5, 30°C, recombinant mutant Y670A); Candida albicans [Puri 2009]
- 3.73 mM for ATP (pH 7.5, 30°C, recombinant mutant L665A); Candida albicans [Puri 2009]
- 3.92 mM for ATP (pH 7.5, 30°C, recombinant mutant P673A); Candida albicans [Puri 2009]
- 4.04 mM for ATP (pH 7.5, 30°C, recombinant mutant I669A); Candida albicans [Puri 2009]
- 4.06 mM for ATP (pH 7.5, 30°C, recombinant mutant L664A); Candida albicans [Puri 2009]
- 4.36 mM for ATP (pH 7.5, 30°C, recombinant mutant T671A); Candida albicans [Puri 2009]
- 4.75 mM for ATP (pH 7.5, 30°C, recombinant mutant V674A); Candida albicans [Puri 2009]
- 4.82 mM for ATP (pH 7.5, 30°C, recombinant mutant P659A); Candida albicans [Puri 2009]
- 4.83 mM for ATP (pH 7.5, 30°C, recombinant mutant P676A); Candida albicans [Puri 2009]
- 4.9 mM for ATP (pH 7.5, 30°C, recombinant mutant T677A); Candida albicans [Puri 2009]
- 5.1 mM for ATP (pH 8.0, 37°C, mutant Y397W, presence of valinomycin); Mus musculus [Carrier 2007]
- 5.21 mM for ATP (pH 7.5, 30°C, recombinant mutant G672A); Candida albicans [Puri 2009]
- 5.53 mM for ATP (mutant S1034C, pH 7.5, 37°C); Plasmodium falciparum [Lekostaj 2008]
- 5.69 mM for ATP (pH 7.5, 30°C, recombinant mutant V668A); Candida albicans [Puri 2009]
- 5.71 mM for ATP (pH 7.5, 30°C, recombinant mutant V662A); Candida albicans [Puri 2009]
- 6.08 mM for ATP (pH 7.5, 30°C, recombinant mutant A666G); Candida albicans [Puri 2009]
- 6.39 mM for ATP (pH 7.5, 30°C, recombinant wild-type enzyme); Candida albicans [Puri 2009]
- 7.1 mM for ATP (pH 8.0, 37°C, mutant Y1040W, presence of FK506); Mus musculus [Carrier 2007]
- 7.19 mM for ATP (pH 7.5, 30°C, recombinant mutant A660G); Candida albicans [Puri 2009]
- 7.55 mM for ATP (pH 7.5, 30°C, recombinant mutant T658A); Candida albicans [Puri 2009]
- 8.15 mM for ATP (mutant S1034C/N1042D/D1246Y, pH 7.5, 37°C); Plasmodium falciparum [Lekostaj 2008]
- 8.4 mM for ATP (pH 8.0, 37°C, mutant Y397W, presence of FK506); Mus musculus [Carrier 2007]
- 9 mM for ATP (pH 8.0, 37°C, mutant Y397W); Mus musculus [Carrier 2007]

kcat:
- MRP3 has a lower turnover rate than MRP1; Homo sapiens [Bodo 2003]
- 0.078 s-1 for ATP (pH and temperature not specified in the publication); Bos taurus [Johnson 2017]
- 0.189 s-1 for ATP (pH 7.4, 37°C, native enzyme, value for basal ATPase activity with no transport substrate); Homo sapiens [Sato 2009]
- 0.791 s-1 for digoxin/in (pH 7.4, 37°C, native enzyme); Homo sapiens [Sato 2009]
- 1.25 s-1 for colchicine/in (pH 7.4, 37°C, native enzyme); Homo sapiens [Sato 2009]
- 1.3 s-1 for paclitaxel/in (pH 7.4, 37°C, chymotrypsin-cleaved enzyme); Homo sapiens [Sato 2009]
- 1.5 s-1 for paclitaxel/in (pH 7.4, 37°C, trypsin-cleaved enzyme); Homo sapiens [Sato 2009]
- 1.84 s-1 for rhodamine 123/in (pH 7.4, 37°C, native enzyme); Homo sapiens [Sato 2009]
- 1.9 s-1 for vinblastine/in (pH 7.4, 37°C, native enzyme); Homo sapiens [Sato 2009]
- 2.2 s-1 for paclitaxel/in (pH 7.4, 37°C, native enzyme); Homo sapiens [Sato 2009]
- 2.23 s-1 for rhodamine B/in (pH 7.4, 37°C, native enzyme); Homo sapiens [Sato 2009]
- 2.38 s-1 for ATP (pH 7.4, 37°C, trypsin-cleaved enzyme, value for basal ATPase activity with no transport substrate); Homo sapiens [Sato 2009]
- 2.95 s-1 for ATP (pH 7.4, 37°C, chymotrypsin-cleaved enzyme, value for basal ATPase activity with no transport substrate); Homo sapiens [Sato 2009]
- 3.28 s-1 for verapamil/in (pH 7.4, 37°C, native enzyme); Homo sapiens [Sato 2009]
- 3.48 s-1 for nicardipine/in (pH 7.4, 37°C, native enzyme); Homo sapiens [Sato 2009]
- 5.65 s-1 for digoxin/in (pH 7.4, 37°C, trypsin-cleaved enzyme); Homo sapiens [Sato 2009]
- 5.8 s-1 for verapamil (pH 7.4, 37°C, EPR spin-labeled verapamil); Homo sapiens [Omote 2002]
- 5.99 s-1 for digoxin/in (pH 7.4, 37°C, chymotrypsin-cleaved enzyme); Homo sapiens [Sato 2009]
- 6.39 s-1 for vinblastine/in (pH 7.4, 37°C, trypsin-cleaved enzyme); Homo sapiens [Sato 2009]
- 6.4 s-1 for colchicine/in (pH 7.4, 37°C, chymotrypsin-cleaved enzyme); Homo sapiens [Sato 2009]
- 6.54 s-1 for vinblastine/in (pH 7.4, 37°C, chymotrypsin-cleaved enzyme); Homo sapiens [Sato 2009]
- 6.99 s-1 for rhodamine B/in (pH 7.4, 37°C, trypsin-cleaved enzyme); Homo sapiens [Sato 2009]
- 7.22 s-1 for rhodamine B/in (pH 7.4, 37°C, chymotrypsin-cleaved enzyme); Homo sapiens [Sato 2009]
- 7.71 s-1 for verapamil/in (pH 7.4, 37°C, chymotrypsin-cleaved enzyme); Homo sapiens [Sato 2009]
- 7.8 s-1 for nicardipine/in (pH 7.4, 37°C, chymotrypsin-cleaved enzyme); Homo sapiens [Sato 2009]
- 7.81 s-1 for colchicine/in (pH 7.4, 37°C, trypsin-cleaved enzyme); Homo sapiens [Sato 2009]
- 8.19 s-1 for rhodamine 123/in (pH 7.4, 37°C, trypsin-cleaved enzyme); Homo sapiens [Sato 2009]
- 8.27 s-1 for verapamil/in (pH 7.4, 37°C, trypsin-cleaved enzyme); Homo sapiens [Sato 2009]
- 8.44 s-1 for nicardipine/in (pH 7.4, 37°C, trypsin-cleaved enzyme); Homo sapiens [Sato 2009]
- 8.56 s-1 for rhodamine 123/in (pH 7.4, 37°C, chymotrypsin-cleaved enzyme); Homo sapiens [Sato 2009]

kcat/KM:
- 1.66 mM-1 s-1 for colchicine/in (pH 7.4, 37°C, native enzyme); Homo sapiens [Sato 2009]
- 12100 mM-1 s-1 for verapamil/in (pH 7.4, 37°C, chymotrypsin-cleaved enzyme); Homo sapiens [Sato 2009]
- 12900 mM-1 s-1 for nicardipine/in (pH 7.4, 37°C, trypsin-cleaved enzyme); Homo sapiens [Sato 2009]
- 13500 mM-1 s-1 for verapamil/in (pH 7.4, 37°C, trypsin-cleaved enzyme); Homo sapiens [Sato 2009]
- 1560 mM-1 s-1 for vinblastine/in (pH 7.4, 37°C, native enzyme); Homo sapiens [Sato 2009]
- 1820 mM-1 s-1 for nicardipine/in (pH 7.4, 37°C, native enzyme); Homo sapiens [Sato 2009]
- 20400 mM-1 s-1 for nicardipine/in (pH 7.4, 37°C, chymotrypsin-cleaved enzyme); Homo sapiens [Sato 2009]
- 22.9 mM-1 s-1 for colchicine/in (pH 7.4, 37°C, chymotrypsin-cleaved enzyme); Homo sapiens [Sato 2009]
- 2770 mM-1 s-1 for vinblastine/in (pH 7.4, 37°C, chymotrypsin-cleaved enzyme); Homo sapiens [Sato 2009]
- 28.2 mM-1 s-1 for colchicine/in (pH 7.4, 37°C, trypsin-cleaved enzyme); Homo sapiens [Sato 2009]
- 3170 mM-1 s-1 for vinblastine/in (pH 7.4, 37°C, trypsin-cleaved enzyme); Homo sapiens [Sato 2009]
- 4.23 mM-1 s-1 for digoxin/in (pH 7.4, 37°C, native enzyme); Homo sapiens [Sato 2009]
- 4440 mM-1 s-1 for paclitaxel/in (pH 7.4, 37°C, trypsin-cleaved enzyme); Homo sapiens [Sato 2009]
- 469 mM-1 s-1 for paclitaxel/in (pH 7.4, 37°C, native enzyme); Homo sapiens [Sato 2009]
- 47.3 mM-1 s-1 for digoxin/in (pH 7.4, 37°C, trypsin-cleaved enzyme); Homo sapiens [Sato 2009]
- 489 mM-1 s-1 for rhodamine 123/in (pH 7.4, 37°C, chymotrypsin-cleaved enzyme); Homo sapiens [Sato 2009]
- 509 mM-1 s-1 for rhodamine B/in (pH 7.4, 37°C, chymotrypsin-cleaved enzyme); Homo sapiens [Sato 2009]
- 52 mM-1 s-1 for rhodamine 123/in (pH 7.4, 37°C, native enzyme); Homo sapiens [Sato 2009]
- 5630 mM-1 s-1 for paclitaxel/in (pH 7.4, 37°C, chymotrypsin-cleaved enzyme); Homo sapiens [Sato 2009]
- 59.2 mM-1 s-1 for digoxin/in (pH 7.4, 37°C, chymotrypsin-cleaved enzyme); Homo sapiens [Sato 2009]
- 641 mM-1 s-1 for rhodamine B/in (pH 7.4, 37°C, trypsin-cleaved enzyme); Homo sapiens [Sato 2009]
- 692 mM-1 s-1 for rhodamine 123/in (pH 7.4, 37°C, trypsin-cleaved enzyme); Homo sapiens [Sato 2009]
- 74.9 mM-1 s-1 for rhodamine B/in (pH 7.4, 37°C, native enzyme); Homo sapiens [Sato 2009]
- 775 mM-1 s-1 for verapamil/in (pH 7.4, 37°C, native enzyme); Homo sapiens [Sato 2009]

Specific activity:
- activities of purified wild-type and mutant enzymes, overview; Homo sapiens [Crowley 2009]
- relative activities and substrate specificity of wild-type an dmutant enzymes; Homo sapiens [Conseil 2009]
- relative drug resistance factor of wild-type MRP1and MRP3, and mutants, overview. Transport activities of wild-type MRP1 and of the mutant hybride MRP1/MRP3 prepared from Sf21 cells, overview; Homo sapiens [Grant 2008]
- substrate specificities of transmembrane segment mutants, overview; Candida albicans [Puri 2009]
- substrate specificity, overview; Drosophila melanogaster [Szeri 2009]
- 0.0197 µmol/min/mg (recombinant enzyme in resence of naringin, ATPase activity); Homo sapiens [Ali 2009]
- 0.02 µmol/min/mg (about, purified recombinant mutant F978C); Homo sapiens [Crowley 2009]
- 0.0204 µmol/min/mg (recombinant enzyme, ATPase activity); Homo sapiens [Ali 2009]
- 0.0265 µmol/min/mg (recombinant enzyme in presence of verapamil and doxorubicin, ATPase activity); Homo sapiens [Ali 2009]
- 0.0268 µmol/min/mg (recombinant enzyme in presence of verapamil, ATPase activity); Homo sapiens [Ali 2009]
- 0.0289 µmol/min/mg (recombinant enzyme in presence of naringin and doxorubicin, ATPase activity); Homo sapiens [Ali 2009]
- 0.0386 µmol/min/mg (recombinant enzyme in presence of doxorubicin, ATPase activity); Homo sapiens [Ali 2009]
- 0.25 µmol/min/mg (purified recombinant wild-type enzyme); Homo sapiens [Crowley 2009]
- 0.4 µmol/min/mg (22°C, pH 7.4); Helicoverpa armigera [Aurade 2010]
- 0.5 µmol/min/mg (purified recombinant mutant A980C); Homo sapiens [Crowley 2009]
- 1.2 µmol/min/mg (pH 8, 37°C, 8-aza-ATPase activity); Bacillus subtilis [Orelle 2003]
- 1.35-1.5 µmol/min/mg (purified wild-type BmrA); Bacillus subtilis [Orelle 2008]
- 1.7 µmol/min/mg (purified recombinant wild-type MDR1, ATPase activity with substrate verapamil); Homo sapiens [Kodan 2009]
- 270 µmol/min/mg (wild-type, substrate methotrexate, pH 7.5, 37°C); Homo sapiens [Wittgen 2012]
- 3.5 µmol/min/mg (with verapamil and ATP as substrates, at pH 7.4 and 37°C); Homo sapiens [Swartz 2014]
- 3500 µmol/min/mg (wild-type, substrate cyclic guanosine monophosphate, pH 7.5, 37°C); Homo sapiens [Wittgen 2012]
- 580 µmol/min/mg (wild-type, substrate estradiol 17-beta-D-glucuronide, pH 7.5, 37°C); Homo sapiens [Wittgen 2012]
- 6.5 µmol/min/mg (pH 8, 37°C, ATPase activity); Bacillus subtilis [Orelle 2003]
- 650 µmol/min/mg (wild-type, substrate folic acid, pH 7.5, 37°C); Homo sapiens [Wittgen 2012]
- 7 µmol/min/mg (37°C, recombinant YvcC, ATPase activity); Bacillus subtilis [Steinfels 2004]

Function:
- the enzyme consists of 12 transmembrane helices in an arrangement that is consistent with cross-linking studies and electron microscopic imaging of the human multidrug resistance protein MDR1 (UniProt ID P08183), but critically different from that reported for the bacterial lipid flippase MsbA (UniProt ID P60752). The observed, outward-facing conformation reflects the ATP-bound state, with the two nucleotide-binding domains in close contact and the two transmembrane domains forming a central cavity, presumably the drug translocation pathway, that is shielded from the inner leaflet of the lipid bilayer and from the cytoplasm, but exposed to the outer leaflet and the extracellular space. Although ADP, rather than ATP, is bound, the nucleotide-binding domains in Sav1866 exhibit the conformation of the ATP-bound state. Substrate translocation pathway and structrue-function analysis, overview; Staphylococcus aureus [Dawson 2006]
- malfunction (compared to the wild type strain, a deletion mutant of the enzyme is more vulnerable to detergents such as SDS and cholate, antibiotics such as tetracycline, oxytetracycline, chloramphenicol and minocycline, uncouplers including carbonyl cyanide 3-chlorophenylhydrazone and 2,4-dinitrophenol, membrane-permeable compounds such as tetraphenylphosphonium ion, heterocyclic dyes such as rhodamine 6G and acridine orange, DNA intercalating dyes such as ethidium bromide, and several other chemicals); Sulfolobus acidocaldarius [Yang 2015]
- malfunction (enzyme deletion results in increased susceptibility to daunorubicin, doxorubicin, ethidium, and Hoechst 33342); Enterococcus faecalis [Huerlimann 2016]
- malfunction (knockdown of enzyme expression reverses progesterone- and deoxycorticosterone-induced collateral sensitivity of CHO cells); Cricetulus griseus [Laberge 2014]
- malfunction (mutants lacking isoforms MDR3 and MDR5 have a reduced blood stage multiplication in vivo. Oocyst maturation and sporozoite formation in Plasmodium mutants lacking isoforms MDR2 or MDR5 is reduced); Plasmodium berghei [Rijpma 2016]
- malfunction (rescue of the L1260A processing mutant by detergents, such as Triton X-100 or NP-35, but not of n-dodecyl-beta-D-maltoside. Only mutant I306C (TM5) shows highly activated ATPase activity (about 10fold greater than the untreated mutant) after treatment with MTS-verapamil while only mutant F343C shows highly activated ATPase activity (about 7fold higher than untreated) after treatment with MTS-rhodamine when labeling is performed in the presence or absence of n-dodecyl-beta-D-maltoside. All other mutants show less than a twofold activation after treatment in the presence or absence of detergent); Homo sapiens [Loo 2017]
- metabolism (the enzyme is a lipophilic anion transporter that pumps endogenous and xenobiotic substrates from the cytoplasm to the extracellular milieu); Clonorchis sinensis [Dai 2017b]
- physiological function (P-glycoprotein conveys multidrug resistance. It is an ATP-dependent drug efflux pump that transports a wide variety of structurally unrelated compounds out of cells); Homo sapiens [Sato 2009]
- physiological function (P-gp in the membrane is in the closed conformation that has a high affinity for drug substrates); Homo sapiens [Loo 2010]
- physiological function (absence of Mrp3 in knockout mice results in altered disposition of resveratrol-3-glucuronide and its parent compound resveratrol, leading to a reduced percentage of resveratrol being excreted via the urine in Mrp3-/- mice. Knockout of BCRP in mice results in high plasma levels of resveratrol-di-sulfate, a resveratrol metabolite hardly detectable in the plasma of wild-type mice and in an increased disposal of resveratrol via the urine); Mus musculus [van de Wetering 2009]
- physiological function (human P-glycoprotein (P-gp, ABCB1) is a drug pump that catalyzes the ATP-dependent export of a wide variety of lipophilic compounds such as hydrophobic drugs, steroids, peptides, and detergents. Its physiological role is to protect the organism from cytotoxic compounds and plays an important role in the development of multidrug resistance); Homo sapiens [Loo 2017]
- physiological function (mediates drug efflux from cells and plays a major role in causing multidrug resistance); Homo sapiens [El-Readi 2010]
- physiological function (multidrug transporters of the ABC family facilitate the export of diverse cytotoxic drugs across cell membranes); Staphylococcus aureus [Dawson 2006]
- physiological function (overexpression of P-gp is often associated with multidrug resistance, as it can efflux a wide range of large hydrophobic and amphiprotic substrates); Homo sapiens [Zhang 2010]
- physiological function (the enzyme ABCG2 protects tissues against xenobiotics, affects the pharmacokinetics of drugs and contributes to multidrug resistance); Homo sapiens [Jackson 2018]
- physiological function (the enzyme can actively pump drugs out of cells conferring the phenotype of multidrug resistance); Homo sapiens [Zrieki 2010]
- physiological function (the enzyme confers resistance to growth inhibitory concentrations of ethanol. Enzyme expression decreases intracellular ethanol accumulation and ethanol-induced plasma membrane permeabilization); Saccharomyces cerevisiae [Teixeira 2012]
- physiological function (the enzyme is a major player in multidrug resistance); Candida albicans [Prasad 2015]
- physiological function (the enzyme may be responsible for chemotherapy failure and tumor relapse in patients with head and neck squamous cell carcinoma); Homo sapiens [Guan 2015]
- physiological function (the enzyme mediates collateral sensitivity of multidrug resistance cells in the presence of physiologically achievable concentrations of progesterone and deoxycorticosterone); Cricetulus griseus [Laberge 2014]
- physiological function (the enzyme participates in drug resistance); Trypanosoma cruzi [Campos 2013]
- physiological function (the enzyme plays a vital and dispensable role during blood stages); Plasmodium falciparum [Rijpma 2016]
- physiological function (the enzyme plays a vital and dispensable role during blood stages. Isoforms MDR2 and MDR5 have important functions in sporogony as well as sporozoite development); Plasmodium falciparum, Plasmodium berghei [Rijpma 2016]
- physiological function (the human multidrug resistance transporter P-glycoprotein prevents the entry of compounds into the brain by an active efflux mechanism at the blood-brain barrier); Homo sapiens [Namanja 2009]
- physiological function (the localization of enzyme ABCG2 can play a vital role in limiting absorption (in the small intestine), mediating distribution (e.g. in the blood-brain and blood-placental barriers) and facilitating elimination and excretion (in the liver and kidney) of drugs or xenobiotics); Homo sapiens [Horsey 2016]

References:
[Keppler 1997] Keppler, D.; König, J.; Buchler, M. The canalicular multidrug resistance protein, cMRP/MRP2, a novel conjugate export pump expressed in the apical membrane of hepatocytes (1997), Adv. Enzyme Regul., 37, 321-333.
[Zeng 2000] Zeng, H.; Liu, G.; Rea, P.A.; Kruh, G.D. Transport of amphipathic anions by human multidrug resistance protein 3 (2000), Cancer Res., 60, 4779-4784.
[Mao 2000] Mao, Q.; Deeley, R.G.; Vole, S.P.C. Functional reconstitution of substrate transport by purified multidrug resistance protein MRP1 (ABCC1) in phospholipid vesicles (2000), J. Biol. Chem., 275, 34166-34172.
[Steinfels 2004] Steinfels, E.; Orelle, C.; Fantino, J.R.; Dalmas, O.; Rigaud, J.L.; Denizot, F.; Di Pietro, A.; Jault, J.M. Characterization of YvcC (BmrA), a multidrug ABC transporter constitutively expressed in Bacillus subtilis (2004), Biochemistry, 43, 7491-7502.
[Lu 2001] Lu, P.; Liu, R.; Sharom, F.J. Drug transport by reconstituted P-glycoprotein in proteoliposomes. Effect of substrates and modulators, and dependence on bilayer phase state (2001), Eur. J. Biochem., 268, 1687-1697.
[Omote 2002] Omote, H.; Al-Shawi, M.K. A novel electron paramagnetic resonance approach to determine the mechanism of drug transport by P-glycoprotein (2002), J. Biol. Chem., 277, 45688-45694.
[Orelle 2003] Orelle, C.; Dalmas, O.; Gros, P.; Di Pietro, A.; Jault, J.M. The conserved glutamate residue adjacent to the Walker-B motif is the catalytic base for ATP hydrolysis in the ATP-binding cassette transporter BmrA (2003), J. Biol. Chem., 278, 47002-47008.
[Bodo 2003] Bodo, A.; Bakos, E.; Szeri, F.; Varadi, A.; Sarkadi, B. The role of multidrug transporters in drug availability, metabolism and toxicity (2003), Toxicol. Lett., 140-141, 133-143.
[Tombline 2006a] Tombline, G.; Urbatsch, I.L.; Virk, N.; Muharemagic, A.; White, L.B.; Senior, A.E. Expression, purification, and characterization of cysteine-free mouse P-glycoprotein (2006), Arch. Biochem. Biophys., 445, 124-128.
[Kimura 2007] Kimura, Y.; Kioka, N.; Kato, H.; Matsuo, M.; Ueda, K. Modulation of drug-stimulated ATPase activity of human MDR1/P-glycoprotein by cholesterol (2007), Biochem. J., 401, 597-605.
[Tombline 2006b] Tombline, G.; Donnelly, D.J.; Holt, J.J.; You, Y.; Ye, M.; Gannon, M.K.; Nygren, C.L.; Detty, M.R. Stimulation of P-glycoprotein ATPase by analogues of tetramethylrosamine: coupling of drug binding at the "R" site to the ATP hydrolysis transition state (2006), Biochemistry, 45, 8034-8047.
[Tombline 2008] Tombline, G.; Holt, J.J.; Gannon, M.K.; Donnelly, D.J.; Wetzel, B.; Sawada, G.A.; Raub, T.J.; Detty, M.R. ATP occlusion by P-glycoprotein as a surrogate measure for drug coupling (2008), Biochemistry, 47, 3294-3307.
[Feng 2008] Feng, B.; Mills, J.B.; Davidson, R.E.; Mireles, R.J.; Janiszewski, J.S.; Troutman, M.D.; de Morais, S.M. In vitro P-glycoprotein assays to predict the in vivo interactions of P-glycoprotein with drugs in the central nervous system (2008), Drug Metab. Dispos., 36, 268-275.
[Carrier 2007] Carrier, I.; Urbatsch, I.L.; Senior, A.E.; Gros, P. Mutational analysis of conserved aromatic residues in the A-loop of the ABC transporter ABCB1A (mouse Mdr3) (2007), FEBS Lett., 581, 301-308.
[Lekostaj 2008] Lekostaj, J.K.; Amoah, L.E.; Roepe, P.D. A single S1034C mutation confers altered drug sensitivity to PfMDR1 ATPase activity that is characteristic of the 7G8 isoform (2008), Mol. Biochem. Parasitol., 157, 107-111.
[Orelle 2008] Orelle, C.; Gubellini, F.; Durand, A.; Marco, S.; Levy, D.; Gros, P.; Di Pietro, A.; Jault, J.M. Conformational change induced by ATP binding in the multidrug ATP-binding cassette transporter BmrA (2008), Biochemistry, 47, 2404-2412.
[Crowley 2009] Crowley, E.; OMara, M.L.; Reynolds, C.; Tieleman, D.P.; Storm, J.; Kerr, I.D.; Callaghan, R. Transmembrane helix 12 modulates progression of the ATP catalytic cycle in ABCB1 (2009), Biochemistry, 48, 6249-6254.
[Puri 2009] Puri, N.; Gaur, M.; Sharma, M.; Shukla, S.; Ambudkar, S.V.; Prasad, R. The amino acid residues of transmembrane helix 5 of multidrug resistance protein CaCdr1p of Candida albicans are involved in substrate specificity and drug transport (2009), Biochim. Biophys. Acta, 1788, 1752-1761.
[Szeri 2009] Szeri, F.; Ilias, A.; Pomozi, V.; Robinow, S.; Bakos, E.; Varadi, A. The high turnover Drosophila multidrug resistance-associated protein shares the biochemical features of its human orthologues (2009), Biochim. Biophys. Acta, 1788, 402-409.
[Grant 2008] Grant, C.E.; Gao, M.; DeGorter, M.K.; Cole, S.P.; Deeley, R.G. Structural determinants of substrate specificity differences between human multidrug resistance protein (MRP) 1 (ABCC1) and MRP3 (ABCC3) (2008), Drug Metab. Dispos., 36, 2571-2581.
[Conseil 2009] Conseil, G.; Rothnie, A.J.; Deeley, R.G.; Cole, S.P. Multiple roles of charged amino acids in cytoplasmic loop 7 for expression and function of the multidrug and organic anion transporter MRP1 (ABCC1) (2009), Mol. Pharmacol., 75, 397-406.
[van de Wetering 2009] van de Wetering, K.; Burkon, A.; Feddema, W.; Bot, A.; de Jonge, H.; Somoza, V.; Borst, P. Intestinal breast cancer resistance protein (BCRP)/Bcrp1 and multidrug resistance protein 3 (MRP3)/Mrp3 are involved in the pharmacokinetics of resveratrol (2009), Mol. Pharmacol., 75, 876-885.
[Kodan 2009] Kodan, A.; Shibata, H.; Matsumoto, T.; Terakado, K.; Sakiyama, K.; Matsuo, M.; Ueda, K.; Kato, H. Improved expression and purification of human multidrug resistance protein MDR1 from baculovirus-infected insect cells (2009), Protein Expr. Purif., 66, 7-14.
[Ali 2009] Ali, M.M.; Agha, F.G.; El-Sammad, N.M.; Hassan, S.K. Modulation of anticancer drug-induced P-glycoprotein expression by naringin (2009), Z. Naturforsch. C, 64, 109-116.
[Namanja 2009] Namanja, H.A.; Emmert, D.; Pires, M.M.; Hrycyna, C.A.; Chmielewski, J. Inhibition of human P-glycoprotein transport and substrate binding using a galantamine dimer (2009), Biochem. Biophys. Res. Commun., 388, 672-676.
[Aurade 2010] Aurade, R.M.; Jayalakshmi, S.K.; Sreeramulu, K. P-glycoprotein ATPase from the resistant pest, Helicoverpa armigera: purification, characterization and effect of various insecticides on its transport function (2010), Biochim. Biophys. Acta, 1798, 1135-1143.
[Zhang 2010] Zhang, L.; Ma, S. Efflux pump inhibitors: a strategy to combat P-glycoprotein and the NorA multidrug resistance pump (2010), ChemMedChem, 5, 811-822.
[El-Readi 2010] El-Readi, M.Z.; Hamdan, D.; Farrag, N.; El-Shazly, A.; Wink, M. Inhibition of P-glycoprotein activity by limonin and other secondary metabolites from Citrus species in human colon and leukaemia cell lines (2010), Eur. J. Pharmacol., 626, 139-145.
[Zrieki 2010] Zrieki, A.; Farinotti, R.; Buyse, M. Cyclooxygenase-2 inhibitors prevent trinitrobenzene sulfonic acid-induced P-glycoprotein up-regulation in vitro and in vivo (2010), Eur. J. Pharmacol., 636, 189-197.
[Sato 2009] Sato, T.; Kodan, A.; Kimura, Y.; Ueda, K.; Nakatsu, T.; Kato, H. Functional role of the linker region in purified human P-glycoprotein (2009), FEBS J., 276, 3504-3516.
[Jutabha 2010] Jutabha, P.; Wempe, M.F.; Anzai, N.; Otomo, J.; Kadota, T.; Endou, H. Xenopus laevis oocytes expressing human P-glycoprotein: probing trans- and cis-inhibitory effects on [3H]vinblastine and [3H]digoxin efflux (2010), Pharmacol. Res., 61, 76-84.
[Zaja 2011] Zaja, R.; Loncar, J.; Popovic, M.; Smital, T. First characterization of fish P-glycoprotein (abcb1) substrate specificity using determinations of its ATPase activity and calcein-AM assay with PLHC-1/dox cell line (2011), Aquat. Toxicol., 103, 53-62.
[Loo 2010] Loo, T.W.; Bartlett, M.C.; Clarke, D.M. Human P-glycoprotein is active when the two halves are clamped together in the closed conformation (2010), Biochem. Biophys. Res. Commun., 395, 436-440.
[Wittgen 2012] Wittgen, H.G.; van den Heuvel, J.J.; Krieger, E.; Schaftenaar, G.; Russel, F.G.; Koenderink, J.B. Phenylalanine 368 of multidrug resistance-associated protein 4 (MRP4/ABCC4) plays a crucial role in substrate-specific transport activity (2012), Biochem. Pharmacol., 84, 366-373.
[Siarheyeva 2010] Siarheyeva, A.; Liu, R.; Sharom, F.J. Characterization of an asymmetric occluded state of P-glycoprotein with two bound nucleotides: implications for catalysis (2010), J. Biol. Chem., 285, 7575-7586.
[Laberge 2014] Laberge, R.M.; Ambadipudi, R.; Georges, E. P-glycoprotein mediates the collateral sensitivity of multidrug resistant cells to steroid hormones (2014), Biochem. Biophys. Res. Commun., 447, 574-579.
[Swartz 2014] Swartz, D.J.; Mok, L.; Botta, S.K.; Singh, A.; Altenberg, G.A.; Urbatsch, I.L. Directed evolution of P-glycoprotein cysteines reveals site-specific, non-conservative substitutions that preserve multidrug resistance (2014), Biosci. Rep., 34, e00116.
[Prasad 2015] Prasad, R.; Banerjee, A.; Khandelwal, N.K.; Dhamgaye, S. The ABCs of Candida albicans multidrug transporter Cdr1 (2015), Eukaryot. Cell, 14, 1154-1164.
[Yang 2015] Yang, N.; Driessen, A.J. The saci_2123 gene of the hyperthermoacidophile Sulfolobus acidocaldarius encodes an ATP-binding cassette multidrug transporter (2015), Extremophiles, 19, 101-108.
[Zolnerciks 2014] Zolnerciks, J.K.; Akkaya, B.G.; Snippe, M.; Chiba, P.; Seelig, A.; Linton, K.J. The Q loops of the human multidrug resistance transporter ABCB1 are necessary to couple drug binding to the ATP catalytic cycle (2014), FASEB J., 28, 4335-4346.
[Teixeira 2012] Teixeira, M.C.; Godinho, C.P.; Cabrito, T.R.; Mira, N.P.; Sa-Correia, I. Increased expression of the yeast multidrug resistance ABC transporter Pdr18 leads to increased ethanol tolerance and ethanol production in high gravity alcoholic fermentation (2012), Microb. Cell Fact., 11, 98.
[Campos 2013] Campos, M.C.; Castro-Pinto, D.B.; Ribeiro, G.A.; Berredo-Pinho, M.M.; Gomes, L.H.; da Silva Bellieny, M.S.; Goulart, C.M.; Echevarria, A.; Leon, L.L. P-glycoprotein efflux pump plays an important role in Trypanosoma cruzi drug resistance (2013), Parasitol. Res., 112, 2341-2351.
[Huerlimann 2016] Huerlimann, L.M.; Corradi, V.; Hohl, M.; Bloemberg, G.V.; Tieleman, D.P.; Seeger, M.A. The heterodimeric ABC transporter EfrCD mediates multidrug efflux in Enterococcus faecalis (2016), Antimicrob. Agents Chemother., 60, 5400-5411 .
[Horsey 2016] Horsey, A.J.; Cox, M.H.; Sarwat, S.; Kerr, I.D. The multidrug transporter ABCG2 still more questions than answers (2016), Biochem. Soc. Trans., 44, 824-830 .
[Johnson 2017] Johnson, Z.L.; Chen, J. Structural basis of substrate recognition by the multidrug resistance protein MRP1 (2017), Cell, 168, 1075-1085 .
[Rijpma 2016] Rijpma, S.; van der Velden, M.; Annoura, T.; Matz, J.; Kenthirapalan, S.; Kooij, T.; Matuschewski, K.; van Gemert, G.; van de Vegte-Bolmer, M.; Siebelink-Stoter, R.; Graumans, W.; Ramesar, J.; Klop, O.; Russel, F.; Sauerwein, R.; Janse, C.; Franke-Fayard, Vital and dispensable roles of Plasmodium multidrug resistance transporters during blood- and mosquito-stage development (2016), Mol. Microbiol., 101, 78-91 .
[Jackson 2018] Jackson, S.M.; Manolaridis, I.; Kowal, J.; Zechner, M.; Taylor, N.M.I.; Bause, M.; Bauer, S.; Bartholomaeus, R.; Bernhardt, G.; Koenig, B.; Buschauer, A.; Stahlberg, H.; Altmann, K.H.; Locher, K.P. Structural basis of small-molecule inhibition of human multidrug transporter ABCG2 (2018), Nat. Struct. Mol. Biol., 25, 333-340 .
[Guan 2015] Guan, G.F.; Zhang, D.J.; Zheng, Y.; Wen, L.J.; Yu, D.J.; Lu, Y.Q.; Zhao, Y. Significance of ATP-binding cassette transporter proteins in multidrug resistance of head and neck squamous cell carcinoma (2015), Oncol. Lett., 10, 631-636 .
[Dai 2017b] Dai, F.; Yoo, W.G.; Lee, J.Y.; Lu, Y.; Pak, J.H.; Sohn, W.M.; Hong, S.J. Molecular and structural characteristics of multidrug resistance-associated protein 7 in Chinese liver fluke Clonorchis sinensis (2017), Parasitol. Res., 116, 953-962 .
[Orelle 2018] Orelle, C.; Durmort, C.; Mathieu, K.; Duchene, B.; Aros, S.; Fenaille, F.; Andre, F.; Junot, C.; Vernet, T.; Jault, J.M. A multidrug ABC transporter with a taste for GTP (2018), Sci. Rep., 8, 2309 .
[Dawson 2006] Dawson, R.J.; Locher, K.P. Structure of a bacterial multidrug ABC transporter (2006), Nature, 443, 180-185 .
[Loo 2017] Loo, T.W.; Clarke, D.M. Thiol-reactive drug substrates of human P-glycoprotein label the same sites to activate ATPase activity in membranes or dodecyl maltoside detergent micelles (2017), Biochem. Biophys. Res. Commun., 488, 573-577 .